pegpleranib
Type: nucleic acid

Targets:
PDGF AB (binding; human; PDGF B-binding aptamer; PMID 19622904)
PDGF BB (binding; human; PDGF B-binding aptamer; PMID 19622904)